lathosterol + reduced [NADPH--hemoprotein reductase] + O2 = 5alpha-cholestan-7-oxo-3beta-ol + oxidized [NADPH--hemoprotein reductase] + H2O + H(+)
Rhea reaction RHEA:53252

Left side:
- lathosterol [5α-cholest-7-en-3β-ol]: CHEBI:17168; formula C27H46O, charge 0; SMILES CC(C)CCC[C@@H](C)[C@H]1CC[C@H]2C3=CC[C@H]4C[C@@H](O)CC[C@]4(C)[C@H]3CC[C@]12C
- reduced [NADPH--hemoprotein reductase]: GENERIC:11964; reactive part FMNH2 (CHEBI:57618)
- O2 [dioxygen]: CHEBI:15379; formula O2, charge 0; SMILES O=O
Right side:
- 5alpha-cholestan-7-oxo-3beta-ol [7-oxo-5α-cholestan-3β-ol]: CHEBI:137062; formula C27H46O2, charge 0; SMILES CC(C)CCC[C@@H](C)[C@H]1CC[C@H]2[C@@H]3C(=O)C[C@H]4C[C@@H](O)CC[C@]4(C)[C@H]3CC[C@]12C
- oxidized [NADPH--hemoprotein reductase]: GENERIC:11965; reactive part FMN (CHEBI:58210)
- H2O [water]: CHEBI:15377; formula H2O, charge 0; SMILES O
- H(+) [hydron]: CHEBI:15378; formula H, charge 1; SMILES [H+]
Reaction SMILES (left to right): [H][C@@]12C/C=C3\[C@]([H])(CC[C@@]4(C)[C@@]3([H])CC[C@]4([H])[C@H](C)CCCC(C)C)[C@@]1(C)CC[C@H](O)C2.CC1=C(C)C=C2C(=C1)NC1=C(NC(=O)NC1=O)N2C[C@H](O)[C@H](O)[C@H](O)COP(=O)([O-])[O-].O=O>>[H][C@@]12CC(=O)[C@]3([H])[C@]([H])(CC[C@@]4(C)[C@@]3([H])CC[C@]4([H])[C@H](C)CCCC(C)C)[C@@]1(C)CC[C@H](O)C2.CC1=C(C)C=C2C(=C1)/N=C1/C(=O)[N-]C(=O)N=C1N2C[C@H](O)[C@H](O)[C@H](O)COP(=O)([O-])[O-].[H]O[H].[H+]
Status: approved, chemically balanced.

Enzymes curated in Swiss-Prot (5 proteins, 5 organisms):
- Homo sapiens (Human): CYP7A1, Cytochrome P450 7A1 (P22680; physiological direction left-to-right; experimental; PMID:21813643)
- Mus musculus (Mouse): Cyp7a1, Cytochrome P450 7A1 (Q64505; physiological direction left-to-right; by similarity)
- Oryctolagus cuniculus (Rabbit): CYP7A1, Cytochrome P450 7A1 (P51542; physiological direction left-to-right; by similarity)
- Rattus norvegicus (Rat): Cyp7a1, Cytochrome P450 7A1 (P18125; physiological direction left-to-right; by similarity)
- Sus scrofa (Pig): CYP7A1, Cytochrome P450 7A1 (O46491; physiological direction left-to-right; by similarity)

Literature: PMID:21813643
